BRMS1L: pathway-derived functional interactions
Reactome functional interaction network. Organism: Homo sapiens.

- BRMS1L is acted on by [expression control] CTCF, SREBF2, ZNF274.